References for The MCFD2/LMAN1 Complex Receptor (MLM-CR) Family (TC 9.B.417)

Lamothe, S.M., D. Das, A.A. Wong, Y. Hao, A.D. Maguire, B.J. Kerr, V.A. Baronas, and H.T. Kurata. (2024). Regulation of Kv1.2 Redox-Sensitive Gating by the Transmembrane Lectin LMAN2. Function (Oxf) 5:.
Nufer, O., F. Kappeler, S. Guldbrandsen, and H.P. Hauri. (2003). ER export of ERGIC-53 is controlled by cooperation of targeting determinants in all three of its domains. J Cell Sci 116: 4429-4440.
Satoh, T., M. Nishio, K. Suzuki, M. Yagi-Utsumi, Y. Kamiya, T. Mizushima, and K. Kato. (2020). Crystallographic snapshots of the EF-hand protein MCFD2 complexed with the intracellular lectin ERGIC-53 involved in glycoprotein transport. Acta Crystallogr F Struct Biol Commun 76: 216-221.
Zhang, B., M.A. Cunningham, W.C. Nichols, J.A. Bernat, U. Seligsohn, S.W. Pipe, J.H. McVey, U. Schulte-Overberg, N.B. de Bosch, A. Ruiz-Saez, G.C. White, E.G. Tuddenham, R.J. Kaufman, and D. Ginsburg. (2003). Bleeding due to disruption of a cargo-specific ER-to-Golgi transport complex. Nat. Genet. 34: 220-225.
Zhang, D., L. Ye, S. Hu, Q. Zhu, C. Li, and C. Zhu. (2022). Comprehensive Analysis of the Expression and Prognostic Value of LMAN2 in HER2+ Breast Cancer. J Immunol Res 2022: 7623654.
Zhang, Y., M. Zhu, C. Zheng, W. Wei, B.T. Emmer, and B. Zhang. (2022). LMAN1-MCFD2 complex is a cargo receptor for the ER-Golgi transport of α1-antitrypsin. Biochem. J. 479: 839-855.